Pathway figure: This pathway (left panel)
Paper: Guidelines for the functional annotation of microRNAs using the Gene Ontology. Rachael P. Huntley, et al. RNA. 2016 May;22(5):667-676. PMC4836642, F3
Text mining of the figure suggests these Homo sapiens genes: AGO2, AGO1, MIPEP, NCBP1, TF, FBXW7, NCBP2, FGF4, CDC5L, RAN, AGO3, SCPEP1, HSP90AB1, AGO4, CD302, HSP90B1, HENMT1, TRAP1

Caption: The canonical plant miRNA processing pathway (right panel) and the GO terms that are expected to be associated with the protein components of this pathway (left panel). Association of these GO terms will depend on the experimental evidence available; unrelated or more specific GO terms may be associated to these gene products if appropriate evidence is available. Protein names: NOT2B: NEGATIVE ON TATA-LESS 2B; CDC5: CELL DIVISION CYCLE 5; Mediator complex proteins (includes: MEDIATOR14, MEDIATOR20a, MEDIATOR20b, MEDIATOR20c, MEDIATOR21, MEDIATOR25); miPEP: miRNA encoded peptide; DCL1: DICER-LIKE 1; SE: SERRATE; HYL1: HYPONASTIC LEAVES 1; DDL: DAWDLE; TGH: TOUGH; CBP20: CAP BINDING COMPLEX PROTEIN 20; CBP80: CAP BINDING COMPLEX PROTEIN 80; HEN1: HUA ENHANCER 1; HST: HASTY; HSP90: HEAT SHOCK PROTEIN 90; SQN: SQUINT; AGO: ARGONAUTE.
